# platelet glycoprotein VI
KEGG ortholog K06264
Symbol: GP6

[Pathways]
- ECM-receptor interaction (map04512)
- Platelet activation (map04611)

[Diseases]
- Bleeding disorder platelet-type (H01235)

[Functional classification]
- KEGG Orthology (KO) > Brite Hierarchies > Protein families: signaling and cellular processes > Cell adhesion molecules
- Cell adhesion molecules > Immunoglobulin superfamily > Other

[Genes in model organisms]
- Homo sapiens (human): GP6
- Mus musculus (house mouse): Gp6
- Rattus norvegicus (rat): Gp6

[References]
- Moroi M and Jung SM. Platelet glycoprotein VI: its structure and function. Thromb Res 114:221-33 (2004) doi:10.1016/j.thromres.2004.06.046
- Jandrot-Perrus M et al. Cloning, characterization, and functional studies of human and mouse glycoprotein VI: a platelet-specific collagen receptor from the immunoglobulin superfamily. Blood 96:1798-807 (2000)
